# LiuR regulon

Organism: Sphingomonas wittichii RW1
Source: RegPrecise 3
Regulator type: Transcription factor
Regulation mode: repressor
Size: 1 genes in 1 operons
Method: comparative genomics reconstruction; positions are relative to the first gene's start codon

Regulated operons:
Operon etfD
  Site: GTTGACGAAGGCGTCAAT at -90 (score 4.7)
  etfD (Swit_4100): Electron transfer flavoprotein-ubiquinone oxidoreductase (EC 1.5.5.1)

Biological process: Branched-chain amino acid degradation
Regulator family: MerR
Regulator locus tag: Swit_0576
Regulog: LiuR - Sphingomonadales
